MNXR195923: reaction in the MetaNetX namespace

Reaction: dTDP-L-oleandrose (MNXM1082) + Avermectin B1b aglycone (MNXM5627) = Avermectin B1b monosaccharide (MNXM1370814) + dTDP (MNXM152) + 3 H(+) (MNXM1)
Mass and charge balanced.
Compounds:
- dTDP-L-oleandrose (MNXM1082; chebi:29732), C17H28N2O14P2, charge 0, SMILES CO[C@H]1C[C@@H](OP(=O)(O)OP(=O)(O)OC[C@H]2O[C@@H](N3C=C(C)C(=O)NC3=O)C[C@@H]2O)O[C@@H](C)[C@@H]1O
- Avermectin B1b aglycone (MNXM5627; chebi:29538), C33H46O8, charge 0, SMILES CC1=C[C@H]2C(=O)O[C@H]3C[C@@H](C/C=C(\C)[C@@H](O)[C@@H](C)/C=C/C=C4\CO[C@H]([C@@H]1O)[C@@]42O)O[C@@]1(C=C[C@H](C)[C@@H](C(C)C)O1)C3
- Avermectin B1b monosaccharide (MNXM1370814; chebi:29539), C40H58O11, charge 0, SMILES CO[C@H]1C[C@H](O[C@@H]2/C(C)=C/C[C@@H]3C[C@@H](C[C@]4(C=C[C@H](C)[C@@H](C(C)C)O4)O3)OC(=O)[C@@H]3C=C(C)[C@@H](O)[C@H]4OC/C(=C\C=C\[C@@H]2C)[C@]43O)O[C@@H](C)[C@@H]1O
- dTDP (MNXM152; chebi:58369), C10H13N2O11P2, charge -3, SMILES CC1=CN([C@H]2C[C@H](O)[C@@H](COP(=O)([O-])OP(=O)([O-])[O-])O2)C(=O)NC1=O
- H(+) (MNXM1; mnx:PROTON), H, charge 1, SMILES [H+]
EC numbers: 2.4.1.-

The same reaction in each source database:
- KEGG R06496: Avermectin B1b aglycone + dTDP-L-oleandrose <=> Avermectin B1b monosaccharide + dTDP
